PRKAR1A (Homo sapiens): relations recorded in PhosphoSitePlus

PRKAR1A has its phosphorylation controlled by CDK16 [PMID 16582606, 17081983, 17287340, 18187866, 18212344, 18318008 and 64 more]; CDK2 [PMID 16582606, 17081983, 17287340, 18187866, 18212344, 18318008 and 64 more]; PRKG1 [PMID 27251275, 29378851]; STK25 [PMID 16582606, 17081983, 17287340, 18187866, 18212344, 18318008 and 64 more].